Antipyrine
Homo sapiens, Comparative Toxicogenomics Database, MeSH D000983

Antipyrine analog results in decreased activity of protein:
- PTGS1 (PMID 16141368)

Antipyrine results in decreased activity of protein:
- PTGS1 (PMID 16141368)
